Reaction: H2O + 4-Chlorobenzoyl-CoA <-> Coenzyme A + 4-Chlorobenzoate (SABIO-RK)

Arthrobacter sp.: 4-hydroxybenzoyl-CoA thioesterase (EC 3.1.2.23), fcbC (Q04416). Source: Characterization of the 4-hydroxybenzoyl-coenzyme A thioesterase from Arthrobacter sp. strain SU (PMID 12732540).
  - H2O + 4-Chlorobenzoyl-CoA => Coenzyme A + 4-Chlorobenzoate; rate law Michaelis-Menten; recombinant; pH 7.5, 25 °C; kcat 0.25 ± 0.01 s^-1, kcat/Km(4-Chlorobenzoyl-CoA) 2200 M^-1 s^-1, Km(4-Chlorobenzoyl-CoA) 0.000113 ± 8e-06 M
Bacillus halodurans: 4-hydroxybenzoyl-CoA thioesterase (EC 3.1.2.23), BH1999 (Q9KBC9). Source: The BH1999 protein of Bacillus halodurans C-125 is gentisyl-coenzyme A thioesterase (PMID 14702308).
  - 4-Chlorobenzoyl-CoA + H2O => Coenzyme A + 4-Chlorobenzoate; rate law Michaelis-Menten; recombinant; pH 7.5, 25 °C; concentration(unknown compound) 5e-08 M, kcat 7.3 ± 0.4 s^-1, Km(4-Chlorobenzoyl-CoA) 0.00024 ± 3e-05 M, kcat/Km(4-Chlorobenzoyl-CoA) 3e+04 M^-1 s^-1
Homo sapiens: Thiolester hydrolases (EC 3.1.2), ACOT13 (Q9NPJ3). Source: Crystal structure of human thioesterase superfamily member 2 (PMID 16934754).
  - 4-Chlorobenzoyl-CoA + H2O => Coenzyme A + 4-Chlorobenzoate; tissue brain; rate law Michaelis-Menten; recombinant; pH 7.5, 25 °C; Km(4-Chlorobenzoyl-CoA) 0.00013 ± 2e-05 M, kcat 0.0032 ± 0.0002 s^-1, concentration(4-Chlorobenzoyl-CoA) 8e-06 M, kcat/Km(4-Chlorobenzoyl-CoA) 25 M^-1 s^-1
Homo sapiens: acyl-CoA hydrolase (EC 3.1.2.20), ACOT13 (Q9NPJ3). Source: The mechanisms of human hotdog-fold thioesterase 2 (hTHEM2) substrate recognition and catalysis illuminated by a structure and function based analysis (PMID 19170545).
  - 4-Chlorobenzoyl-CoA + H2O => 4-Chlorobenzoate + Coenzyme A; rate law Michaelis-Menten; recombinant; pH 7.5, 25 °C; kcat/Km(4-Chlorobenzoyl-CoA) 25 M^-1 s^-1, kcat 0.0032 ± 0.0002 s^-1, Km(4-Chlorobenzoyl-CoA) 0.00013 ± 2e-05 M
Pseudomonas sp.: 4-hydroxybenzoyl-CoA thioesterase (EC 3.1.2.23), P56653. Source: Isolation and characterization of the three polypeptide components of 4-chlorobenzoate dehalogenase from Pseudomonas sp. strain CBS-3 (PMID 1610806).
  - 4-Chlorobenzoyl-CoA + H2O => Coenzyme A + 4-Chlorobenzoate; rate law Michaelis-Menten; recombinant; pH 7.5, 25 °C; concentration(unknown compound) 2.4e-06 M, kcat/Km(4-Chlorobenzoyl-CoA) 640 M^-1 s^-1, concentration(4-Chlorobenzoyl-CoA) 2e-05 to 0.0002 M, Km(4-Chlorobenzoyl-CoA) 0.00019 ± 2e-05 M, kcat 0.123 ± 0.008 s^-1
Pseudomonas sp.: 4-hydroxybenzoyl-CoA thioesterase (EC 3.1.2.23), P56653. Source: Structure-activity analysis of base and enzyme-catalyzed 4-hydroxybenzoyl coenzyme A hydrolysis (PMID 16962159).
  - H2O + 4-Chlorobenzoyl-CoA => 4-Chlorobenzoate + Coenzyme A; rate law Michaelis-Menten; recombinant; pH 7.5, 25 °C; Km(4-Chlorobenzoyl-CoA) 0.00055 ± 1e-05 M, concentration(unknown compound) 2.2e-06 M, kcat 1.1 ± 0.01 s^-1, kcat/Km(4-Chlorobenzoyl-CoA) 2000 M^-1 s^-1